Curated chemical-gene interactions, Comparative Toxicogenomics Database
Organism: Mus musculus

Interactions in context:
- the compound inhibits the reaction [Lipopolysaccharides results in increased activity of CHUK protein] (PMID 10820281)

Compound: 4-hydroxymercuribenzoate (MeSH C030601)
